Dopamine + 4-Hydroxydihydrocinnamaldehyde <=> (S)-Autumnaline
KEGG reaction R08447

Equation:
Dopamine + 4-Hydroxydihydrocinnamaldehyde <=> (S)-Autumnaline

Compounds:
* Dopamine (C03758, C8H11NO2)
* 4-Hydroxydihydrocinnamaldehyde (C16706, C9H10O2)
* (S)-Autumnaline (C16707, C21H27NO5)

Substrate-product pairs:
* Dopamine / (S)-Autumnaline (RC02206)
* 4-Hydroxydihydrocinnamaldehyde / (S)-Autumnaline (RC02284)

Pathways:
* Isoquinoline alkaloid biosynthesis (map00950)
* Biosynthesis of secondary metabolites (map01110)

Comment:
* multi-step reaction
* incomplete reaction
